A lipid-related gene of Arabidopsis thaliana (LIPID MAPS Proteome Database).

EC Number: 1.14.14.1
Summary: Encodes a member of the CYP86A subfamily of cytochrome p450 genes. Expressed at moderate levels in flowers, leaves, roots and stems.
Catalytic Activity: RH + reduced flavoprotein + O(2) = ROH + oxidized flavoprotein + H(2)O.
Cofactor: Name=heme; Xref=ChEBI:CHEBI:30413; Evidence={ECO:0000250};
Disruption Phenotype: Organ fusion between rosette leaves and in inflorescences. {ECO:0000269 PubMed:11493698}.
Function: Catalyzes the omega-hydroxylation of various fatty acids (FA). Acts on saturated and unsaturated fatty acids with chain lengths from C12 to C18. May be involved in the biosynthesis of cutin in the epidermis which prevents post-genital organ fusions. Hydroxylated FAs may be important for trichome differentiation, establishment of apical dominance and senescence. {ECO:0000269 PubMed:11493698, ECO:0000269 PubMed:15709153, ECO:0000269 PubMed:17427946}.
Induction: Induced by abscisic acid (ABA) and auxin. Down- regulated by wounding. {ECO:0000269 PubMed:15709153}.
Similarity: Belongs to the cytochrome P450 family. {ECO:0000305}.
Subcellular Location: Membrane {ECO:0000305}; Single-pass membrane protein {ECO:0000305}.
Tissue Specificity: Expressed in leaves, stems, flowers and siliques. Expressed at low levels in roots. {ECO:0000269 PubMed:15709153}.
KEGG pathways: Cutin, suberine and wax biosynthesis; Metabolic pathways
BioCyc pathways: cutin biosynthesis
GO function: alkane 1-monooxygenase activity (IDA); aromatase activity (IEA); heme binding (IEA); iron ion binding (IEA)
GO process: fatty acid metabolic process (IDA)
GO component: integral component of membrane (IEA)
Domains: Cytochrome P450; Cytochrome P450, E-class, group I; Cytochrome P450, conserved site

Together, these records describe CYP86A8, cytochrome P450, family 86, subfamily A, polypeptide 8 (Arabidopsis thaliana).